Curated chemical-gene interactions, Comparative Toxicogenomics Database
Organism: Rattus norvegicus

The compound results in decreased activity of protein:
- Cyp11b1 (PMID 9037251)

Compound: 2-(4-acetoxyphenyl)-2-chloro-N-methylethylamine (MeSH C104564)
